ModelSEED biochemistry: compounds

Cyclothialidine (cpd08848): formula C26H35N5O12S, charge 0, mass 640.0; SMILES Cc1c(O)cc(O)c2c1C(=O)OC[C@H](NC(=O)[C@@H]1[C@H](O)CCN1C(=O)C([NH3+])CO)C(=O)N[C@H](C(=O)N[C@@H](C)C(=O)[O-])CSC2; InChIKey HMHQWJDFNVJCHA-ZPGBQQFCSA-N; KEGG C12057
Cerulenin (cpd08849): formula C12H17NO3, charge 0, mass 223.0; SMILES C/C=C/C/C=C/CCC(=O)[C@H]1O[C@H]1C(N)=O; InChIKey GVEZIHKRYBHEFX-NQQPLRFYSA-N; synonyms (2R,3S)-3-[(4E,7E)-nona-4,7-dienoyl]oxirane-2-carboxamide; (2S,3R)-2,3-epoxy-4-oxy-7,10-dodecadienoylamide; KEGG C12058; MetaCyc CPD-6901
Triclosan (cpd08850): formula C12H7Cl3O2, charge 0, mass 288.0; SMILES Oc1cc(Cl)ccc1Oc1ccc(Cl)cc1Cl; InChIKey XEFQLINVKFYRCS-UHFFFAOYSA-N; synonyms 5-chloro-2-(2,4-dichlorophenoxy)phenol; KEGG C12059; MetaCyc CPD0-1227
Naphthyl dipeptide (cpd08851): formula C25H32N4O2, charge 2, mass 420.0; SMILES CN(C(=O)[C@@H]([NH3+])Cc1ccccc1)[C@@H](CCC[NH3+])C(=O)Nc1ccc2ccccc2c1; InChIKey WTQHFOVGYYYXQG-GOTSBHOMSA-P; KEGG C12062
Resorcinol monoacetate (cpd08852): formula C8H8O3, charge 0, mass 152.0; SMILES CC(=O)Oc1cccc(O)c1; InChIKey ZZPKZRHERLGEKA-UHFFFAOYSA-N; KEGG C12064
Tiamulin (cpd08853): formula C28H48NO4S, charge 1, mass 494.0; SMILES C=C[C@]1(C)C[C@@H](OC(=O)CSCC[NH+](CC)CC)[C@@]2(C)[C@@H]3C(=O)CC[C@@]3(CC[C@@H]2C)[C@@H](C)[C@@H]1O; InChIKey UURAUHCOJAIIRQ-OTIUGTKVSA-O; KEGG C12065
Valnemulin (cpd08854): formula C31H53N2O5S, charge 1, mass 565.0; SMILES C=C[C@]1(C)C[C@@H](OC(=O)CSC(C)(C)CNC(=O)C([NH3+])C(C)C)[C@]2(C)C(C)CC[C@]3(CCC(=O)[C@H]32)[C@@H](C)[C@@H]1O; InChIKey LLYYNOVSVPBRGV-NFQTWZMKSA-O; KEGG C12066
2-Deoxy-2-dimethylamino-alpha-D-Glucose (cpd08855): formula C8H18NO5, charge 1, mass 208.0; SMILES C[NH+](C)[C@@H]1[C@@H](O)[C@H](O)[C@@H](CO)O[C@@H]1O; InChIKey UNIOAPGQAGSMOR-PVFLNQBWSA-O; KEGG C12067
GE2270A (cpd08856): formula C56H55N15O10S6, charge 0, mass 1289.0; SMILES CNC(=O)CC1NC(=O)c2csc(n2)-c2ccc(-c3nc(C4=NC(C(=O)N5CCCC5C(N)=O)CO4)cs3)nc2-c2csc(n2)-c2csc(n2)C(C(O)c2ccccc2)NC(=O)CNC(=O)c2nc(sc2COC)C(C(C)C)NC(=O)c2nc1sc2C; InChIKey JMDULECOHIXMNX-UHFFFAOYSA-N; KEGG C12068
Pulvomycin (cpd08858): formula C47H66O13, charge 0, mass 838.0; SMILES CO[C@@H]1[C@H](O)[C@@H](OC)[C@H](OC(C)C(O)/C=C/C=C/C=C/C(=O)C(C)C(O)C(C)C2C/C=C/C=C/C=C/C(O)C(=O)/C(C)=C/C=C/C(C)=C/C(O)/C(C)=C\CC(=O)O2)O[C@@H]1C; InChIKey FXSFWUNCIOIMAC-YHQXOMPPSA-N; KEGG C12070
Gardneral (cpd08859): formula C20H22N2O2, charge 0, mass 322.0; SMILES C/C=C1/CN2[C@H]3C[C@@H]1C(C=O)[C@@H]2Cc1c3[nH]c2cc(OC)ccc12; InChIKey FYFYFFSSNSDDOY-DINRHSDHSA-N; KEGG C12072
11-Methoxy-vinorine (cpd08860): formula C22H24N2O3, charge 0, mass 364.0; SMILES C/C=C1/CN2[C@H]3C[C@@H]1C1[C@@H](OC(C)=O)[C@@]4(C[C@@H]12)C3=Nc1cc(OC)ccc14; InChIKey CJRRQMKNRICNIF-NYDYYXIISA-N; KEGG C12073
NSC72114 (cpd08861): formula C20H25N2O, charge 1, mass 309.0; SMILES C/C=C1/CN2[C@H]3C[C@@]45c6ccccc6[NH+](C)[C@H]4[C@@H]2C[C@@H]1C3[C@H]5O; InChIKey VBEQZFNVRMPLSM-DTIPLSSUSA-O; synonyms Tetraphyllicine; KEGG C12075
Deoxyanisatin (cpd08862): formula C15H20O7, charge 0, mass 312.0; SMILES C[C@@H]1C[C@@H](O)[C@@]2(O)[C@]13CC(=O)O[C@H](C3)[C@](C)(O)[C@@]21COC1=O; InChIKey LHLMFHLJVCWKPV-RHVHFUDDSA-N; KEGG C12076
alpha-Arbutin (cpd08865): formula C12H16O7, charge 0, mass 272.0; SMILES OC[C@H]1O[C@H](Oc2ccc(O)cc2)[C@H](O)[C@@H](O)[C@@H]1O; InChIKey BJRNKVDFDLYUGJ-ZIQFBCGOSA-N; synonyms 4-Hydroxyphenyl-alpha-D-glucopyranoside; KEGG C12079
Resistomycin (cpd08866): formula C22H15O6, charge -1, mass 376.0; SMILES C=c1cc(O)c2c(O)c3c([O-])cc(O)c4c3c3c(cc(O)c1c23)C(C)(C)C4=O; InChIKey GHZNWRNMQSZMCF-UHFFFAOYSA-M; KEGG C12080
Soyasaponin II (cpd08867): formula C47H75O17, charge -1, mass 911.0; SMILES C[C@@H]1O[C@@H](O[C@H]2[C@H](O[C@H]3[C@H](O[C@H]4CC[C@@]5(C)[C@@H](CC[C@]6(C)[C@@H]5CC=C5[C@@H]7CC(C)(C)C[C@@H](O)[C@]7(C)CC[C@]56C)[C@@]4(C)CO)O[C@H](C(=O)[O-])[C@@H](O)[C@@H]3O)OC[C@H](O)[C@@H]2O)[C@H](O)[C@H](O)[C@H]1O; InChIKey IBZLICPLPYSFNZ-IVWMTKFPSA-M; KEGG C12081, G01755
beta-Fabatriose (cpd08868): formula C18H29O16, charge -1, mass 501.0; SMILES C[C@@H]1O[C@@H](O[C@H]2[C@H](O[C@@H]3[C@@H](O)[C@H](O)[C@@H](C(=O)[O-])O[C@H]3O)O[C@H](CO)[C@H](O)[C@@H]2O)[C@H](O)[C@H](O)[C@H]1O; InChIKey NDHWVPLSWYRBNC-HNQAFTETSA-M; synonyms alpha-L-Rhamnopyranosyl-(1->2)-beta-D-galactopyranosyl-(1->2)-beta- D-glucuronopyranoside; alpha-L-Rhamnopyranosyl-(1->2)-beta-D-galactopyranosyl-(1->2)-beta-D-glucuronopyranoside; KEGG C12082; reaction: Soyasapogenol B + beta-Fabatriose <=> H2O + Soyasaponin I (rxn04361)
NAC-Diketide (cpd08873): formula C15H17NO4S, charge 0, mass 307.0; SMILES CC(=O)NCCSC(=O)CC(=O)/C=C/c1ccc(O)cc1; InChIKey LZTXIEWMBZRCDP-QPJJXVBHSA-N; KEGG C12089
Methylstyrylpyron (cpd08874): formula C14H11O4, charge -1, mass 243.0; SMILES Cc1c([O-])cc(/C=C/c2ccc(O)cc2)oc1=O; InChIKey DDJMTYQKHHPPOP-QPJJXVBHSA-M; KEGG C12090
Cerberoside (cpd08875): formula C42H66O18, charge 0, mass 858.0; SMILES CO[C@@H]1[C@@H](O)[C@H](C)O[C@@H](O[C@H]2CC[C@@]3(C)[C@H](CC[C@@H]4[C@@H]3CC[C@]3(C)[C@@H](C5=CC(=O)OC5)CC[C@]43O)C2)[C@H]1O[C@@H]1O[C@H](CO[C@@H]2O[C@H](CO)[C@@H](O)[C@H](O)[C@H]2O)[C@@H](O)[C@H](O)[C@H]1O; InChIKey QWNHCYWCKDKDMK-RCGKHZRRSA-N; KEGG C12091
Ansatrienin A (cpd08880): formula C36H48N2O8, charge 0, mass 636.0; SMILES CO[C@H]1/C=C/C=C/C=C/C[C@H](OC(=O)[C@@H](C)NC(=O)C2CCCCC2)[C@H](C)[C@@H](O)/C(C)=C\CCC2=CC(=O)C=C(NC(=O)C1)C2=O; InChIKey WWUVMHRJRCRFSL-UOZMSBJPSA-N; synonyms mycotrienin I; KEGG C12098; MetaCyc CPD-21971
Asukamycin (cpd08881): formula C31H33N2O7, charge -1, mass 546.0; SMILES O=C(/C=C/C=C/C=C/C1CCCCC1)NC1=C[C@@](O)(/C=C/C=C/C=C/C(=O)NC2=C([O-])CCC2=O)[C@@H]2O[C@@H]2C1=O; InChIKey SSHVAUUEPNULMP-JHWDTTIQSA-M; KEGG C12099; MetaCyc CPD-18764; reaction: NADH + O2 + H+ + 4-hydroxyprotoasukamycin => H2O + NAD + Asukamycin (rxn40567)
Cyclohexaneundecanoic acid (cpd08882): formula C17H31O2, charge -1, mass 267.0; SMILES O=C([O-])CCCCCCCCCCC1CCCCC1; InChIKey WFTPSUGFEZHCGU-UHFFFAOYSA-M; synonyms omega-Cyclohexylundecanoic acid; KEGG C12100
1-Cyclohexenecarboxylic acid (cpd08883): formula C7H9O2, charge -1, mass 125.0; SMILES O=C([O-])C1=CCCCC1; InChIKey NMEZJSDUZQOPFE-UHFFFAOYSA-M; synonyms 1-Cyclohexene-1-carboxylic acid; Cyclohex-1-enecarboxylic acid; cyclohex-1-ene-1-carboxylate; KEGG C12101; MetaCyc CPD-21746
FK520 (cpd08884): formula C43H69NO12, charge 0, mass 791.0; SMILES CC[C@@H]1/C=C(\C)C[C@H](C)C[C@H](OC)[C@H]2O[C@@](O)(C(=O)C(=O)N3CCCC[C@H]3C(=O)O[C@H](/C(C)=C/[C@@H]3CC[C@@H](O)[C@H](OC)C3)[C@H](C)[C@@H](O)CC1=O)[C@H](C)C[C@@H]2OC; InChIKey ZDQSOHOQTUFQEM-NURRSENYSA-N; synonyms Ascomycin; Immunomycin; ascomycin; KEGG C12102; MetaCyc CPD-18261
omega-Cycloheptylundecanoic acid (cpd08885): formula C18H33O2, charge -1, mass 281.0; SMILES O=C([O-])CCCCCCCCCCC1CCCCCC1; InChIKey OMZUUGOYASJZKP-UHFFFAOYSA-M; KEGG C12103
Cycloheptanoic acid (cpd08886): formula C8H13O2, charge -1, mass 141.0; SMILES O=C([O-])C1CCCCCC1; InChIKey VZFUCHSFHOYXIS-UHFFFAOYSA-M; synonyms Cycloheptanecarboxylic acid; KEGG C12104
Thiotropocin (cpd08887): formula C8H3O3S2, charge -1, mass 211.0; SMILES O=c1cccc([S-])c2soc(=O)c12; InChIKey RWJXTYSZCDAMCD-UHFFFAOYSA-M; KEGG C12105
Gabaculine (cpd08892): formula C7H9NO2, charge 0, mass 139.0; SMILES [NH3+]C1C=CC=C(C(=O)[O-])C1; InChIKey KFNRJXCQEJIBER-UHFFFAOYSA-N; synonyms 3-Amino-2,3-dihydrobenzoic acid; KEGG C12110; MetaCyc CPD0-1467
Manumycin (cpd08893): formula C31H37N2O7, charge -1, mass 550.0; SMILES CCCC[C@@H](C)/C=C(C)/C=C(\C)C(=O)NC1=C[C@@](O)(/C=C/C=C/C=C/C(=O)NC2=C([O-])CCC2=O)[C@@H]2O[C@@H]2C1=O; InChIKey TWWQHCKLTXDWBD-MVTGTTCWSA-M; synonyms Manumycin A; manumycin A; KEGG C12111; MetaCyc CPD-18768
Valiolone (cpd08895): formula C7H12O6, charge 0, mass 192.0; SMILES O=C1C[C@](O)(CO)[C@@H](O)[C@H](O)[C@H]1O; InChIKey JCZFNXYQGNLHDQ-VZFHVOOUSA-N; synonyms (2R,3S,4S,5S)-2,3,4,5-tetrahydroxy-5-(hydroxymethyl)cyclohexan-1-one; KEGG C12113; MetaCyc CPD-18781
4-Hydroxy-3-nitrosobenzamide (cpd08896): formula C7H5N2O3, charge -1, mass 165.0; SMILES NC(=O)c1ccc([O-])c(N=O)c1; InChIKey GUWUNALKOAAXJC-UHFFFAOYSA-M; KEGG C12114
Esmeraldic acid (cpd08898): formula C30H20N4O5, charge -2, mass 516.0; SMILES CC(O)c1cccc2nc3c(C(=O)[O-])cc4c(c3nc12)C(C)c1cccc2c1N4c1cccc(C(=O)[O-])c1N2; InChIKey WTSDJSFJEHPIOD-UHFFFAOYSA-L; KEGG C12116
Saphenic acid (cpd08899): formula C15H11N2O3, charge -1, mass 267.0; SMILES C[C@@H](O)c1cccc2nc3c(C(=O)[O-])cccc3nc12; InChIKey OWDPOEGUZYTAJW-MRVPVSSYSA-M; KEGG C12117
Saphenic acid methyl ester (cpd08900): formula C16H14N2O3, charge 0, mass 282.0; SMILES COC(=O)c1cccc2nc3c(C(C)O)cccc3nc12; InChIKey CMJFOBNRYRSQGE-UHFFFAOYSA-N; KEGG C12118
Phenazine-1,6-dicarboxylate (cpd08901): formula C14H6N2O4, charge -2, mass 266.0; SMILES O=C([O-])c1cccc2nc3c(C(=O)[O-])cccc3nc12; InChIKey MJALVONLCNWZHK-UHFFFAOYSA-L; synonyms 1,6-phenazinedicarboxylic acid; Phenazine-1,6-dicarboxylic acid; phenazine-1,6-dicarboxylic acid; KEGG C12119; MetaCyc CPD-12872; ChEBI 131980; reaction: O2 + (1R)-1,2,10,10a-tetrahydrophenazine-1-carboxylate => H2O2 + Phenazine-1,6-dicarboxylate (rxn41421)
6-Acetophenazine-1-carboxylic acid (cpd08902): formula C15H9N2O3, charge -1, mass 265.0; SMILES CC(=O)c1cccc2nc3c(C(=O)[O-])cccc3nc12; InChIKey VRKHKGIAJQUVOY-UHFFFAOYSA-M; synonyms 6-Acetylphenazine-1-carboxylic acid; KEGG C12120
5-Deoxy-5-aminoshikimic acid (cpd08903): formula C7H11NO4, charge 0, mass 173.0; SMILES [NH3+][C@@H]1CC(C(=O)[O-])=C[C@@H](O)[C@H]1O; InChIKey GSAKPGCLECHWSP-PBXRRBTRSA-N; synonyms 5-amino-5-deoxyshikimate; 5-aminoshikimate; KEGG C12121; MetaCyc CPD-21874; reaction: NAD + 5-Deoxy-5-aminoshikimic acid <=> NADH + H+ + AminoDHS (rxn60393)
Luteoliflavan (cpd08904): formula C15H14O5, charge 0, mass 274.0; SMILES Oc1cc(O)c2c(c1)O[C@H](c1ccc(O)c(O)c1)CC2; InChIKey GWCPBEMISACTHQ-AWEZNQCLSA-N; KEGG C12122
Isoformononetin (cpd08907): formula C16H12O4, charge 0, mass 268.0; SMILES COc1ccc2c(=O)c(-c3ccc(O)cc3)coc2c1; InChIKey LNIQZRIHAMVRJA-UHFFFAOYSA-N; synonyms 4'-Hydroxy-7-methoxyisoflavone; KEGG C12125; MetaCyc CPD-3343; reaction: S-Adenosyl-L-methionine + Daidzein <=> S-Adenosyl-homocysteine + Isoformononetin (rxn07538)
Anemone purple anthocyanin 1 (cpd08911): formula C64H63O41, charge -3, mass 1486.0; SMILES O=C(C=Cc1ccc(O)c(O)c1)O[C@H]1[C@H](O[C@H]2[C@H](Oc3cc4c(=O)cc(O[C@@H]5O[C@H](C[O+]=C([O-])C=Cc6ccc(O)c(O)c6)[C@@H](O)[C@H](O)[C@H]5O)cc-4oc3-c3ccc(O)c(O[C@@H]4O[C@H](C(=O)[O-])[C@@H](O)[C@H](O)[C@H]4O)c3)O[C@H](COC(=O)CC(=O)OC(C(=O)[O-])C(O)C(=O)[O-])[C@H](O)[C@@H]2O)O[C@H](CO)[C@@H](O)[C@@H]1O; InChIKey KXTNSKPGQDSDFJ-COGXCMLNSA-K; KEGG C12129
Anemone blue anthocyanin 1 (cpd08912): formula C57H59O34, charge -1, mass 1286.0; SMILES O=C(C=Cc1ccc(O)c(O)c1)O[C@H]1[C@H](O[C@H]2[C@H](Oc3cc4c(=O)cc(O[C@@H]5O[C@H](C[O+]=C([O-])C=Cc6ccc(O)c(O)c6)[C@@H](O)[C@H](O)[C@H]5O)cc-4oc3-c3cc(O)c(O)c(O[C@@H]4O[C@H](C(=O)[O-])[C@@H](O)[C@H](O)[C@H]4O)c3)O[C@H](CO)[C@H](O)[C@@H]2O)O[C@H](CO)[C@@H](O)[C@@H]1O; InChIKey DMJFLJSLHRVCBA-YGQRQUBESA-M; KEGG C12130
Anemone blue anthocyanin 2 (cpd08913): formula C60H60O37, charge -2, mass 1371.0; SMILES O=C([O-])CC(=O)OC[C@H]1O[C@@H](Oc2cc3c(=O)cc(O[C@@H]4O[C@H](C[O+]=C([O-])C=Cc5ccc(O)c(O)c5)[C@@H](O)[C@H](O)[C@H]4O)cc-3oc2-c2cc(O)c(O)c(O[C@@H]3O[C@H](C(=O)[O-])[C@@H](O)[C@H](O)[C@H]3O)c2)[C@H](O[C@@H]2O[C@H](CO)[C@@H](O)[C@H](O)[C@H]2OC(=O)C=Cc2ccc(O)c(O)c2)[C@@H](O)[C@H]1O; InChIKey RXADHNKAOTUHDK-ORUAOTANSA-L; KEGG C12131
Anemone blue anthocyanin 3 (cpd08914): formula C64H63O42, charge -3, mass 1502.0; SMILES O=C(C=Cc1ccc(O)c(O)c1)O[C@H]1[C@H](O[C@H]2[C@H](Oc3cc4c(=O)cc(O[C@@H]5O[C@H](C[O+]=C([O-])C=Cc6ccc(O)c(O)c6)[C@@H](O)[C@H](O)[C@H]5O)cc-4oc3-c3cc(O)c(O)c(O[C@@H]4O[C@H](C(=O)[O-])[C@@H](O)[C@H](O)[C@H]4O)c3)O[C@H](COC(=O)CC(=O)OC(C(=O)[O-])C(O)C(=O)[O-])[C@H](O)[C@@H]2O)O[C@H](CO)[C@@H](O)[C@@H]1O; InChIKey DNKBHPVEIROVRU-GWHBACHDSA-K; KEGG C12132